Left side:
- digoxin [digoxin(1−)]: CHEBI:145795; formula C41H63O14, charge -1; SMILES C[C@H]1O[C@@H](O[C@H]2[C@@H](O)C[C@H](O[C@H]3[C@@H](O)C[C@H](O[C@H]4CC[C@@]5(C)[C@H](CC[C@@H]6[C@@H]5C[C@@H](O)[C@]5(C)[C@@H](c7cc(=O)o[cH-]7)CC[C@]65O)C4)O[C@@H]3C)O[C@@H]2C)C[C@H](O)[C@@H]1O
- 2 x Fe(II)-[cytochrome c]: GENERIC:10350; reactive part Fe(2+) (CHEBI:29033)
- 3 x H(+) [hydron]: CHEBI:15378; formula H, charge 1; SMILES [H+]
Right side:
- dihydrodigoxin [20,22-dihydrodigoxin]: CHEBI:71002; formula C41H66O14, charge 0; SMILES C[C@H]1O[C@@H](O[C@H]2[C@@H](O)C[C@H](O[C@H]3[C@@H](O)C[C@H](O[C@H]4CC[C@@]5(C)[C@H](CC[C@@H]6[C@@H]5C[C@@H](O)[C@]5(C)[C@@H](C7COC(=O)C7)CC[C@]65O)C4)O[C@@H]3C)O[C@@H]2C)C[C@H](O)[C@@H]1O
- 2 x Fe(III)-[cytochrome c]: GENERIC:14399; reactive part Fe(3+) (CHEBI:29034)
Reaction SMILES (left to right): [H][C@]12CC[C@]3([H])[C@]([H])(C[C@@H](O)[C@]4(C)[C@@H](C5=CC(=O)O[CH-]5)CC[C@@]43O)[C@@]1(C)CC[C@H](O[C@H]1C[C@H](O)[C@H](O[C@H]3C[C@H](O)[C@H](O[C@H]4C[C@H](O)[C@H](O)[C@@H](C)O4)[C@@H](C)O3)[C@@H](C)O1)C2.[Fe+2].[Fe+2].[H+].[H+].[H+]>>[H][C@]12CC[C@]3([H])[C@]([H])(C[C@@H](O)[C@@]4(C)[C@]3(O)CC[C@]4([H])C3COC(=O)C3)[C@@]1(C)CC[C@H](O[C@H]1C[C@H](O)[C@H](O[C@H]3C[C@H](O)[C@H](O[C@H]4C[C@H](O)[C@H](O)[C@@H](C)O4)[C@@H](C)O3)[C@@H](C)O1)C2.[Fe+3].[Fe+3]
Status: approved, chemically balanced.

Enzymes curated in Swiss-Prot (1 proteins, 1 organisms):
- Eggerthella lenta (strain ATCC 25559 / DSM 2243 / CCUG 17323 / JCM 9979 / KCTC 3265 / NCTC 11813 / VPI 0255 / 1899 B) (Eubacterium lentum): cgr2, Digoxin reductase (C8WLM1; physiological direction left-to-right; experimental; PMID:29761785)

Literature: PMID:29761785

These participants make up RHEA:62528: digoxin + 2 Fe(II)-[cytochrome c] + 3 H(+) = dihydrodigoxin + 2 Fe(III)-[cytochrome c]
